A drug

Properties:
- Formula: C22H28NO3. Br
- Exact mass: 433.1253
- Mol weight: 434.37

Efficacy:
- Muscarinic acetylcholine receptor antagonist

Pathways of the targets:
- Neuroactive ligand-receptor interaction (hsa04080)
- Cholinergic synapse (hsa04725)

Name of this drug: Pipenzolate bromide (INN)
KEGG drug D07084

Classification:
- Anatomical Therapeutic Chemical (ATC) classification > A ALIMENTARY TRACT AND METABOLISM > A03 DRUGS FOR FUNCTIONAL GASTROINTESTINAL DISORDERS > A03A DRUGS FOR FUNCTIONAL GASTROINTESTINAL DISORDERS > A03AB Synthetic anticholinergics, quaternary ammonium compounds > A03AB14 Pipenzolate
- Target-based classification of drugs > G Protein-coupled receptors > Rhodopsin family > Acetylcholine (muscarinic) > CHRM

Comment:
- Quaternary ammonium compound
- ATC code: A03AB14

Cross-references:
- CAS: 125-51-9
- PubChem: 51091426
- LigandBox: D07084
- J-GLOBAL: J300.499F
